# Tlr7
Organism: Mus musculus
Protein name: Toll-like receptor 7

Ligands in cell-cell communication lists:
1. Hsp90b1 (Endoplasmin): listed by Cain 2020, LIANA mouse consensus, OmniPath ligrecextra; PMID 32196115
2. Irak4 (Interleukin-1 receptor-associated kinase 4): listed by LIANA mouse consensus, OmniPath ligrecextra; PMID 32196115